The Secretory Carrier-Associated Membrane Protein (SCAMP) Family (TC 8.A.103)

Transporter Classification Database family. Class 8: Accessory Factors Involved in Transport; subclass 8.A: Auxiliary transport proteins. 14 transport systems.

8.A.103.1.1  SCAMP1 of 338 aas and 4 TMSs
  Example: SCAMP1 of Homo sapiens
  Protein: SCAMP1 (O15126) - Secretory carrier-associated membrane protein 1 - Homo sapiens (Human) - 4 TMS - Golgi apparatus / Multi-pass membrane protein

8.A.103.1.2  SCAMP2 of 329 aas and 4 TMSs. Required for vesicle fusion pore formation (Liu et al. 2005). Interacts directly with the serotonin transporter and promotes its localization to the plasma membrane (Müller et al. 2006). It also interacts directly with the dopamine transporter, DAT, to regluate its activity and localization (Fjorback et al. 2011).
  Example: SCAMP2 of Homo sapiens
  Protein: SCAMP2 (O15127) - Secretory carrier-associated membrane protein 2 - Homo sapiens (Human) - 4 TMS - Golgi apparatus / Multi-pass membrane protein

8.A.103.1.3  SCAMP3 of 347 aas and 4 TMSs.
  Example: SCAMP3 of Homo sapiens
  Protein: SCAMP3 (O14828) - Secretory carrier-associated membrane protein 3 - Homo sapiens (Human) - 4 TMS - Membrane / Multi-pass membrane protein

8.A.103.1.4  SCAMP4 of 229 aas and 4 TMSs
  Example: SCAMP4 of Homo sapiens
  Protein: SCAMP4 (Q969E2) - Secretory carrier-associated membrane protein 4 - Homo sapiens (Human) - 4 TMS - Membrane / Multi-pass membrane protein

8.A.103.1.5  SCAMP5 of 235 aas and 4 TMSs.
  Example: SCAMP5 of Homo sapiens
  Protein: SCAMP5 (Q8TAC9) - Secretory carrier-associated membrane protein 5 - Homo sapiens (Human) - 5 TMS - Cell membrane / Multi-pass membrane protein

8.A.103.1.6  SCAMP1 of 282 aas and 4 TMSs (Fernández-Chacón and Südhof 2000).
  Example: SCAMP1 of Arabidopsis thaliana (Mouse-ear cress)
  Protein: SCAMP1 (Q9SKT3) - Secretory carrier-associated membrane protein 1 - Arabidopsis thaliana (Mouse-ear cress) - 4 TMS - Cell membrane / Multi-pass membrane protein

8.A.103.1.7  SCAMP of 343 aas and 4 TMSs (Fernández-Chacón and Südhof 2000).
  Example: SCAMP of Drosophila melanogaster (Fruit fly)
  Protein: Scamp (Q9VXV6) - Secretory carrier-associated membrane protein - Drosophila melanogaster (Fruit fly) - 4 TMS - Membrane / Multi-pass membrane protein

8.A.103.1.8  SCAMP1, Scm-1, of 335 aas and 4 TMSs.
  Example: Scm-1 of Caenorhabditis elegans
  Protein: scm-1 (G5EED5) - Secretory carrier-associated membrane protein - Caenorhabditis elegans - 4 TMS - Membrane / Multi-pass membrane protein

8.A.103.1.9  SCAMP of 226 aas and 4 TMSs
  Example: SCAMP of Trypanosoma cruzi
  Protein: K2M9V5 - Uncharacterized protein - Trypanosoma cruzi marinkellei - 4 TMS

8.A.103.1.10  SCAMP4 of 225 aas and 4 TMSs.
  Example: SCMAP4 of Strigomonas culicis
  Protein: S9UXC3 - Secretory carrier membrane protein 4 - Strigomonas culicis - 4 TMS

8.A.103.1.12  SCAMP of 193 aas and 4 TMSs
  Example: SCAMP of Rhizophagus irregularis
  Protein: EXX50183.1 - hypothetical protein RirG_273390 - Rhizophagus irregularis DAOM 197198w - 4 TMS

8.A.103.1.13  SCAMP of 184 aas and 4 TMSs.
  Example: SCAMP of Paramicrosporidium saccamoebae
  Protein: PJF17748.1 - hypothetical protein PSACC_02436 - Paramicrosporidium saccamoebae - 4 TMS

8.A.103.1.14  SCAMP of 359 aas and 4 TMSs
  Example: SCAMP of Leishmania panamensis
  Protein: XP_010699644.1 - hypothetical protein LPMP_250730 - Leishmania panamensis - 4 TMS

8.A.103.1.15  SCAMP of 216 aas and 4 TMSs.
  Example: SCAMP of Tetrahymena thermophila
  Protein: TTHERM_00927000 (Q22DV9) - SCAMP family protein - Tetrahymena thermophila (strain SB210) - 4 TMS